Sergolexole maleate (USAN)
KEGG drug D05829

Properties:
- Formula: C26H36N2O3. C4H4O4
- Exact mass: 540.2836
- Mol weight: 540.6478

Efficacy:
- Antimigraine, Serotonin 5-HT2 receptor antagonist

Targets:
- HTR2

Pathways of the targets:
- Neuroactive ligand-receptor interaction (hsa04080)
- Serotonergic synapse (hsa04726)

Class:
- Neuropsychiatric agent
- DG01964  Ergot alkaloid
- DG01982  Antimigraine, ergot alkaloid

Classification:
- Drug groups > Neuropsychiatric agent > DG01964  Ergot alkaloid > DG01982  Antimigraine, ergot alkaloid
- Target-based classification of drugs > G Protein-coupled receptors > Rhodopsin family > Serotonin > HTR2

Cross-references:
- CAS: 108674-87-9
- PubChem: 47207490
- LigandBox: D05829
